MNXR192993: reaction in the MetaNetX namespace

Reaction: UDP (MNXM1102128) + MMFT-4 (MNXM1132284) + H(+) (MNXM1) = MMFT-3 (MNXM1132283) + UDP-alpha-D-glucose (MNXM1364019)
Mass and charge balanced.
Compounds:
- UDP (MNXM1102128; chebi:58223), C9H11N2O12P2, charge -3, SMILES O=C1C=CN([C@@H]2O[C@H](COP(=O)([O-])OP(=O)([O-])[O-])[C@@H](O)[C@H]2O)C(=O)N1
- MMFT-4 (MNXM1132284; metacycM:CPD-22894), C38H57NO23, charge 0, SMILES CO[C@H]1[C@H](O[C@H]2[C@H](O)[C@@H](O)[C@H](OC3=CC=C(CC4NC(=O)C(=O)C4(C)C)C=C3)O[C@@H]2CO)O[C@H](CO)[C@@H](O[C@@H]2O[C@H](CO)[C@@H](O[C@@H]3O[C@H](CO)[C@@H](O)[C@H](O)[C@H]3O)[C@H](O)[C@H]2O)[C@@H]1O
- H(+) (MNXM1; mnx:PROTON), H, charge 1, SMILES [H+]
- MMFT-3 (MNXM1132283; metacycM:CPD-22892), C32H47NO18, charge 0, SMILES CO[C@H]1[C@H](O[C@H]2[C@H](O)[C@@H](O)[C@H](OC3=CC=C(CC4NC(=O)C(=O)C4(C)C)C=C3)O[C@@H]2CO)O[C@H](CO)[C@@H](O[C@@H]2O[C@H](CO)[C@@H](O)[C@H](O)[C@H]2O)[C@@H]1O
- UDP-alpha-D-glucose (MNXM1364019; chebi:58885), C15H22N2O17P2, charge -2, SMILES O=C1C=CN([C@@H]2O[C@H](COP(=O)([O-])OP(=O)([O-])O[C@H]3O[C@H](CO)[C@@H](O)[C@H](O)[C@H]3O)[C@@H](O)[C@H]2O)C(=O)N1
EC numbers: 2.4.1.M64

The same reaction in each source database:
- MetaCyc RXN-21255: UDP-alpha-D-glucose + MMFT-3 => MMFT-4 + UDP + H+
